A compound

## Properties
  Formula: C29H48O
  Exact mass: 412.3705
  Mol weight: 412.69

## Classification
  Compounds with biological roles > Steroids > 29-Carbon atoms > Poriferastane derivatives
  Lipids > ST  Sterol lipids > ST01 Sterols > ST0104 Stigmasterols and C24-ethyl derivatives
  Phytochemical compounds > Terpenoids > Steroids > Stigmastane

The compound described above: Poriferasterol
KEGG compound C08836
Also called: (3beta,22E,24R)-Stigmasta-5,22-dien-3-ol

## Cross-references
  CAS: 481-16-3
  PubChem: 11029
  ChEBI: 8334
  LIPIDMAPS: LMST01040130
  KNApSAcK: C00003668 C00023773
  J-GLOBAL: J21.682H
